EC 1.3.1.7, meso-tartrate dehydrogenase (SABIO-RK enzyme)
Other names: meso-tartrate:NAD+ oxidoreductase
Class: Oxidoreductases > Acting on the CH-CH group of donors > With NAD(+) or NADP(+) as acceptor

Reactions measured:
- NAD+ + meso-Tartrate <-> NADH + H+ + Dihydroxyfumarate